Glycan: (Gal)3 (GlcNAc)3 (LFuc)1
KEGG glycan G05856

## Properties
* Mass: 1260.2
* Composition: (Gal)3 (GlcNAc)3 (LFuc)1

## Cross-references
* CCSD
* GlyTouCan: G15654HK
* JCGGDB: JCGG-STR011978
